Relations of Homo sapiens RBMX in Comparative Toxicogenomics Database, through Pathway Commons
Pathway Commons computed the links between genes from records about chemicals. Many just mean that two genes share a chemical or a treatment in the cited papers.

RBMX has its expression controlled by NFE2L2 [PMID 23023193]; NOG [PMID 27188386].
RBMX has its state changed by AQP7 [PMID 11972053, 32406909]; AQP9 [PMID 11972053, 19341753, 32406909]; AS3MT [PMID 28537708, 32406909]; CTSL [PMID 23968587, 32406909]; GSTO1 [PMID 16930657, 32406909]; PNP [PMID 12928150, 19248796, 32406909]; SLCO1B1 [PMID 16479312, 32406909].
RBMX is affected by (-)-epigallocatechin 3-gallate [PMID 31195006]; 3',5'-cyclic UMP; Arsenic [PMID 35363433]; Arsenic Trioxide [PMID 12852829, 20458559, 25419056]; CD437 [PMID 12958071]; Yessotoxin [PMID 30679557]; acrolein [PMID 32845096]; aldehyde [PMID 25014914]; aristolochic acid A [PMID 33212167]; arsenite(3-) [PMID 23974009, 32406909]; benzo[a]pyrene [PMID 27901495]; benzo[a]pyrene diol epoxide I [PMID 19150397]; bisphenol A [PMID 25181051, 26063408, 29275510, 30903817, 32156529]; butanal [PMID 26079696]; caffeine [PMID 31195006, 35688186]; carbamazepine [PMID 25979313]; cisplatin [PMID 27392435]; coumarin [PMID 35688186]; coumestrol [PMID 19167446]; dorsomorphin [PMID 27188386]; doxorubicin [PMID 29803840]; folic acid [PMID 21867686]; ivermectin [PMID 32959892]; lead(0) [PMID 28903495]; menadione [PMID 20044591].
RBMX is affected by methylparaben [PMID 31745603]; ozone [PMID 32845096]; paracetamol [PMID 21420995, 33387578]; pentanal [PMID 26079696]; phenobarbital [PMID 19159669]; phenylmercury acetate [PMID 26272509, 27188386]; propanal [PMID 26079696]; ribonucleotide; temozolomide [PMID 31758290]; testosterone [PMID 33359661]; torkinib [PMID 30679557]; valproic acid [PMID 23179753, 27188386, 28001369, 29154799].
RBMX is in a complex with G3BP1.